Ligand: diltiazem
Type: synthetic organic, approved drug

Targets:
- 5-HT3A [HTR3A] (channel blocker, non-selective; pIC50 4.7; human; PMID 21505038)
- 5-HT3A [Htr3a] (channel blocker; pIC50 4.2-5.3; mouse; PMID 10457085, 19420755)
- Cav1.1 (channel blocker, antagonist, non-selective; pIC50 4.2; rabbit; PMID 2418195)
- Cav1.2 (channel blocker, antagonist, non-selective; pIC50 6.3; ferret; PMID 6694106)
- Cav1.3 [Cacna1d] (channel blocker; pIC50 3.5; mouse; PMID 17651721)
- Cav1.4 [Cacna1f] (channel blocker; pIC50 4.0; mouse; PMID 14744918)
- Kv1.1 [Kcna1] (channel blocker; pIC50 3.8; mouse; PMID 7517498)
- Kv1.2 [Kcna2] (channel blocker, pore blocker; pKd 3.7; rat; PMID 7517498)
- Kv1.5 [KCNA5] (channel blocker, pore blocker; pKd 3.9; human; PMID 7517498)
- Kv1.7 [Kcna7] (channel blocker; pIC50 4.2; mouse; PMID 9488722)
- Kv3.1 [Kcnc1] (channel blocker; pIC50 4.0; mouse; PMID 7517498)